Caption: Schematic diagram of metabolic pathways for S.spinosa. The NADH/NADPH generation and consumption are showed in red. The enhanced pathway is showed in blue (solid line represents gene overexpression, dotted line means possible enhanced pathways). The weakened pathway is showed in purple.
Paper: Genome-scale metabolic network reconstruction of Saccharopolyspora spinosa for Spinosad Production improvement. Xiaoyang Wang, et al. Microb Cell Fact. 2014;13:41-41. PMC4003821, F1
Pathway figure: Schematic diagram of metabolic pathways for S.spinosa
